Reaction: phylloquinone + methanol + H2O = phylloquinol + O2 + methane
Mass and charge balanced.
Compounds:
- phylloquinone (MNXM1364296; chebi:18067), C31H46O2, charge 0, SMILES CC1=C(C/C=C(\C)CCC[C@H](C)CCC[C@H](C)CCCC(C)C)C(=O)C2=C(C=CC=C2)C1=O
- methanol (MNXM729799; chebi:17790), CH4O, charge 0, SMILES [H]OC([H])([H])[H]
- H2O (WATER; mnx:WATER), H2O, charge 0, SMILES [H]O[H]
- phylloquinol (MNXM1364297; chebi:28433), C31H48O2, charge 0, SMILES CC1=C(C/C=C(\C)CCC[C@H](C)CCC[C@H](C)CCCC(C)C)C(O)=C2C=CC=CC2=C1O
- O2 (MNXM735438; chebi:15379), O2, charge 0, SMILES O=O
- methane (MNXM739586; chebi:16183), CH4, charge 0, SMILES [H]C([H])([H])[H]

The same reaction in each source database:
- ModelSEED: O2 + Methane + Phytonadiol = H2O + Methanol + Vitamin K1

Names: methane,quinol:oxygen oxidoreductase; RXN-12219.c.metaexp.2-METHYL-3-PHYTYL-14-NAPHTHOQUINONE_CPD-12831; methane monooxygenase (particulate); RXN-12219.e.metaexp.2-METHYL-3-PHYTYL-14-NAPHTHOQUINONE_CPD-12831
EC numbers: 1.14.18.3 (methane monooxygenase (particulate))
Source identifiers: ModelSEED rxn37113, ModelSEED rxn37120
MetaNetX MNXR182194
